MNXR123101: reaction in the MetaNetX namespace

Reaction: an unfolded protein + ATP + H2O = H(+) + ADP + a protein + phosphate
Mass and charge balanced.
Compounds:
- an unfolded protein (MNXM148937; metacycM:Unfolded-Proteins), C4H4N2O3*4, charge 0, SMILES [*]N[C@@H]([*])C(=O)N[C@@H]([*])C(=O)O[*]
- ATP (MNXM3; chebi:30616), C10H12N5O13P3, charge -4, SMILES NC1=NC=NC2=C1N=CN2[C@@H]1O[C@H](COP(=O)([O-])OP(=O)([O-])OP(=O)([O-])[O-])[C@@H](O)[C@H]1O
- H2O (WATER; mnx:WATER), H2O, charge 0, SMILES [H]O[H]
- H(+) (MNXM1; mnx:PROTON), H, charge 1, SMILES [H+]
- ADP (MNXM40333; chebi:456216), C10H12N5O10P2, charge -3, SMILES NC1=NC=NC2=C1N=CN2[C@@H]1O[C@H](COP(=O)([O-])OP(=O)([O-])[O-])[C@@H](O)[C@H]1O
- a protein (MNXM733323; metacycM:General-Protein-Substrates), C4H4N2O3*4, charge 0, SMILES [*]N[C@@H]([*])C(=O)N[C@@H]([*])C(=O)O[*]
- phosphate (MNXM9; chebi:43474), HO4P, charge -2, SMILES [H]OP(=O)([O-])[O-]
EC numbers: 3.6.4.10 (non-chaperonin molecular chaperone ATPase); 5.6.1.7 (chaperonin ATPase)

The same reaction in each source database:
- MetaCyc RXN0-1061: an unfolded protein + ATP + H2O => a protein + ADP + phosphate + H+
